sulfoquinovose mutarotase
Rhea reaction RHEA:59228

Enzyme classification: EC 5.1.3.43, sulfoquinovose mutarotase
Equation: 6-sulfo-alpha-D-quinovose = 6-sulfo-beta-D-quinovose
Left side:
- 6-sulfo-alpha-D-quinovose [6-sulfo-α-D-quinovose(1−)]: CHEBI:142956; formula C6H11O8S, charge -1; SMILES O=S(=O)([O-])C[C@H]1O[C@H](O)[C@H](O)[C@@H](O)[C@@H]1O
Right side:
- 6-sulfo-beta-D-quinovose [6-sulfo-β-D-quinovose(1−)]: CHEBI:142957; formula C6H11O8S, charge -1; SMILES O=S(=O)([O-])C[C@H]1O[C@@H](O)[C@H](O)[C@@H](O)[C@@H]1O
Reaction SMILES (left to right): O=S(=O)([O-])C[C@H]1O[C@H](O)[C@H](O)[C@@H](O)[C@@H]1O>>O=S(=O)([O-])C[C@H]1O[C@@H](O)[C@H](O)[C@@H](O)[C@@H]1O
Status: approved, chemically balanced.
Cross-references: MetaCyc RXN-20061

Enzymes curated in Swiss-Prot (2 proteins, 2 organisms):
- Herbaspirillum seropedicae: Hsc_3767, Sulfoquinovose mutarotase (P0DYA1; experimental; PMID:29535276)
- Escherichia coli (strain K12): yihR, Probable sulfoquinovose mutarotase (P32139; by similarity)

Literature: PMID:29535276
